SEED subsystem: Lysine biosynthesis AAA pathway 2

A scenario is the conversion of a defined substrate into a defined product. Each reaction list is pooled over the scenarios named above it and their alternative paths, so a single conversion may use only some of its reactions.

Scenario: AcetylCoA to Lysine (2 paths)
  CoA + H+ + Homocitrate <=> H2O + Acetyl-CoA + 2-Oxoglutarate (EC 2.3.3.14, 4.1.3.21)
  2-Oxoglutarate + L-2-Aminoadipate <=> L-Glutamate + 2-Oxoadipate (EC 2.6.1.39)
  L-Glutamate + N2-Acetyl-L-aminoadipate semialdehyde <=> 2-Oxoglutarate + N2-Acetyl-L-lysine (EC 2.6.1.-)
  H2O + N2-Acetyl-L-lysine <=> Acetate + L-Lysine (EC 3.5.1.-)
  H2O + NAD + Saccharopine <=> NADH + 2-Oxoglutarate + L-Lysine + H+ (EC 1.5.1.7)
  H2O + NADP + Saccharopine <=> NADPH + L-Glutamate + H+ + Allysine (EC 1.5.1.10)
  PPi + alpha-Aminoadipoyl-C6-AMP => ATP + H+ + L-2-Aminoadipate (EC 1.2.1.31)
  L-2-Aminoadipate => N2-Acetyl-L-aminoadipate
  ATP + N2-Acetyl-L-aminoadipate <=> ADP + N2-Acetyl-L-aminoadipyl-delta-phosphate (EC 2.7.2.-)
  NADPH + H+ + N2-Acetyl-L-aminoadipyl-delta-phosphate <=> NADP + Phosphate + N2-Acetyl-L-aminoadipate semialdehyde (EC 1.2.1.-)
  Homocitrate <=> H2O + cis-Homoaconitate (EC 4.2.1.114)
  Homoisocitrate <=> H2O + cis-Homoaconitate (EC 4.2.1.114, 4.2.1.36)
  NAD + Homoisocitrate <=> NADH + H+ + Oxaloglutarate (EC 1.1.1.155, 1.1.1.87)
  H+ + Oxaloglutarate => CO2 + 2-Oxoadipate (EC 1.1.1.87)
  NADPH + H+ + Aminoadip.-S <=> NADP + Allysine + Holo-Lys2 (EC 1.2.1.31)
  alpha-Aminoadipoyl-C6-AMP + Holo-Lys2 <=> AMP + H+ + Aminoadip.-S (EC 1.2.1.31)